Pathway figure: HCMV dysregulates the Notch signaling pathway
Paper: Hearing Loss Caused by HCMV Infection through Regulating the Wnt and Notch Signaling Pathways. Sheng-Nan Huang, et al. Viruses. 2021 Apr;13(4):623. PMC8067389, F3
Possible Homo sapiens genes, matched automatically to the figure's text: JAG2, JAG1, STAT3, HES1, HES5, NOTCH1, SOX2
Possible Mus musculus genes, matched automatically to the figure's text: Jag2, Jag1, Stat3, Hes1, Hes5, Notch1, Csl, Sox2

Caption: HCMV dysregulates the Notch signaling pathway. When Notch ligands (Dll1/3/4 and Jag1/2) bind with Notch receptors, proteolytic cleavage of Notch receptors by ADAM and γ-secretase complex releases Notch intracellular domain (NICD). Then NICD translocates into nucleus and binds with CSL (CBF1/SuH/Lag-1) to activate transcription of target effector genes (Hes and Hey). Hes1 and Hes5 can facilitate STAT3 phosphorylation which leads to STAT3 shuttling to nucleus for SOX2 transcription. HCMV tegument protein pp71 dysregulates Notch signaling by altering the subcellular localization of the ligand Jag1 and NICD1 and promoting their degradation through proteasome. In addition, two important genes (Hes1 and SOX2) in development of inner ear are regulated by HCMV IE1: IE1 promotes Hes1 degradation and sequesters unphosphorylated STAT3 in the nucleus, both of which contribute to decreased SOX2 transcription.
